Pathway figure: Aptamers targeting the fibrinolytic pathway in septic DIC
Paper: Emerging role of nucleic acid aptamers in sepsis-induced coagulopathy: Future perspectives in diagnostics and therapeutics. Maeva Martin, et al. Ann Intensive Care. 2026;16(NA). PMC12934434, F5
Automatic matches of the figure's words to Homo sapiens gene names (unchecked): H1-0, H1-1, H1-2, H1-3, H1-4, H1-5, H1-6, H1-7, H1-8, H1-10, H2AB1, H2AJ, H2AZ2, H2AX, MACROH2A1, MACROH2A2, H2AZ1, H2AC1, H2AC6, H2AC7, H2AC12, H2AC14, H2AC21, H2AC20, H2AC25, H2BC1, H2BC3, H2BC5, H2BC9, H2BC11, H2BC12, H2BC13, H2BC14, H2BC15, H2BC17, H2BC18, H2BC19P, H2BC20P, H2BC21, H2BC26, H2BC12L, H2BW2, H2BW1, H3-4, H3-5, H4C7, CPB2, SET, FGA, FGB, FGG, ELK3, EPHB1, SLC6A2, PLG, PLAU, PRAP1, SERPINE1, HADHA, PLAT, SERPINF2, A2M

Caption: Aptamers targeting the fibrinolytic pathway in septic DIC. Aptamers are in red. Fibrinolytic system is shown in coral-colored. Fibrinolysis inhibitors are in grey. Thrombin refers to coagulation pathway occurs in cyan. NET: neutrophil extracellular trap, uPA: urokinase plasminogen activator, tPA: tissue-type plasminogen activator, PAI-1: plasminogen activator inhibitor type-1, α2AP: α2-antiplasmin, α2M: α2-macroglobulin, TAFI: thrombin activatable fibrinolysis inhibitor
